Complex: TRM11-TRM112 tRNA (m2G10) methyltransferase complex
Organism: Saccharomyces cerevisiae S288C
Complex Portal accession: CPX-778
Also called: Trm11/Trm112 2'-O-ribose methyltransferase complex; tRNA guanosine-2'-O-methyltransferase complex; Trm11p-Trm112p complex; S-adenosyl-L-methionine-dependent methyltransferase complex; SAM-dependent methyltransferase complex; S-adenosylmethionine-dependent methyltransferase complex
Assembly: Heterodimer

S-adenosylmethionine-dependent methyltransferase responsible for the formation of N2-monomethylguanosine at position 10 (m2G10) in yeast cytoplasmic tRNA. The m2G10 is part of the body of the tRNA and is likely involved in tRNA folding and stability. m2G10 is stacked onto the m22G26 nucleotide which is methylated by Trm1 (P15565).

Gene Ontology: tRNA (m2G10) methyltransferase complex (GO:0043528); tRNA methylation (GO:0030488)

Components:
1. TRM112 (Multifunctional methyltransferase subunit TRM112, UniProt P53738), 1 copy
2. TRM11 (tRNA (guanine(10)-N(2))-methyltransferase, UniProt Q12463), 1 copy

EC: 2.1.1.214
Rhea reactions: RHEA:43148
Evidence: physical interaction evidence used in manual assertion (ECO:0000353); intact:EBI-1253449
References: PMID 28134793